Organism: Homo sapiens

Regulation collected from pathway and interaction resources:
Signalling regulators without a cited paper, each acts on [this gene product]: S100A4 [CellTalkDB]

Intercellular roles and location: ecm, intracellular, ligand, receptor, secreted, secreted receptor

Target: PGLYRP1
Identifier: O75594
Protein name: Peptidoglycan recognition protein 1